Organism: Clostridium phytofermentans ISDg
Source: RegPrecise 3
Regulator type: RNA regulatory element
Size: 1 genes in 1 operons
Method: comparative genomics reconstruction; positions are relative to the first gene's start codon

Regulated operons:
- ribU. Element: AAGTTCTTCGGGGCA... at -395 (score 94.2). Genes: ribU: Substrate-specific component RibU of riboflavin ECF transporter.

Regulon: FMN regulon
Biological process: Riboflavin biosynthesis
Effector: Flavin mononucleotide
Regulator family: RF00050
Regulog: FMN - Clostridiaceae
